Type: synthetic organic

Targets:
- dipeptidyl peptidase 8 [DPP8] (inhibitor, inhibition; pIC50 7.5; human; PMID 21711053)
- dipeptidyl peptidase 9 [DPP9] (inhibitor, inhibition; pIC50 6.6; human; PMID 21711053)

Ligand: tominostat